lead chloride
Mytilus edulis, Comparative Toxicogenomics Database, MeSH C029891

Lead chloride results in increased expression of mRNA:
- FKBP2, MAGO, POLR2G, RRM2, SEC61A2, SNRPF, XBP1 (PMID 25016106)

Lead chloride results in decreased expression of mRNA:
- WSCD2 (PMID 25016106)

Interactions in context:
- [lead chloride co-treated with Cadmium Chloride] results in decreased expression of POLR2G mRNA (PMID 25016106)
- [lead chloride co-treated with Cadmium Chloride] results in increased expression of RFT1 mRNA (PMID 25016106)
- [lead chloride co-treated with Cadmium Chloride] results in increased expression of RPL13A mRNA (PMID 25016106)
- [lead chloride co-treated with Cadmium Chloride] results in increased expression of RPL6 mRNA (PMID 25016106)
- [lead chloride co-treated with Cadmium Chloride] results in decreased expression of RPS10 mRNA (PMID 25016106)
- [lead chloride co-treated with Cadmium Chloride] results in increased expression of RRM2 mRNA (PMID 25016106)
- [lead chloride co-treated with Cadmium Chloride] results in increased expression of SACS mRNA (PMID 25016106)
- [lead chloride co-treated with Cadmium Chloride] results in increased expression of SEC61A2 mRNA (PMID 25016106)
- [lead chloride co-treated with Cadmium Chloride] results in increased expression of WSCD2 mRNA (PMID 25016106)
- [lead chloride co-treated with Cadmium Chloride] results in increased expression of XBP1 mRNA (PMID 25016106)
